MNXR96397: C181 transport into the mitochondria

Reaction: Octadecenoyl carnitine [side 1] = Octadecenoyl carnitine [side 2]
Mass and charge balanced. Transport between compartments.

The same reaction in each source database:
- BiGG C181CRNt (C181 transport into the mitochondria): Octadecenoyl carnitine [mitochondrion] = Octadecenoyl carnitine [cytosol]
- BiGG EX_odecrn_e (Exchange of L-Oleoylcarnitine): Octadecenoyl carnitine [model boundary] = Octadecenoyl carnitine [extracellular]
- BiGG ODECRNtr (Transport of L-Oleoylcarnitine): Octadecenoyl carnitine [cytosol] = Octadecenoyl carnitine [extracellular]
